Pathway figure: Enhanced Ca2+ and ROS levels in cardiac hypertrophy
Paper: Vitamin D, reactive oxygen species and calcium signalling in ageing and disease. Michael J. Berridge. Philos Trans R Soc Lond B Biol Sci. 2016 Aug 5;371(1700):20150434. PMC4938033, F3
Automatic matches of the figure's words to Homo sapiens gene names (unchecked): PLN, RYR2, GATA4

Caption: The role of enhanced Ca2+ and ROS levels in cardiac hypertrophy. A number of signalling pathways have been implicated in the activation of hypertrophy. A major pathway is induced by angiotensin II and endothelin that stimulate the formation of InsP3 that triggers a nuclear Ca2+ signal that activates the HDAC and NFAT shuttles to stimulate the transcription factors responsible for switching on the fetal genes that induce hypertrophy. These hormones also activate NOX to form reactive oxygen species (ROS) that contributes to hypertrophy by enhancing the sensitivity of InsP3R (I) and ryanodine receptor 2 (RYR2).
